MNXR168805: reaction in the MetaNetX namespace

Reaction: (2E,6E,10E)-geranylgeraniol (MNXM1101171) + H(+) (MNXM1) + 2 O2 (MNXM735438) + 2 NADPH (MNXM738702) = (2E,6E,10E)-geranylgeranate (MNXM146678) + 2 NADP(+) (MNXM5) + 3 H2O (WATER)
Mass and charge balanced.
Compounds:
- (2E,6E,10E)-geranylgeraniol (MNXM1101171; chebi:46762), C20H34O, charge 0, SMILES CC(C)=CCC/C(C)=C/CC/C(C)=C/CC/C(C)=C/CO
- H(+) (MNXM1; mnx:PROTON), H, charge 1, SMILES [H+]
- O2 (MNXM735438; chebi:15379), O2, charge 0, SMILES O=O
- NADPH (MNXM738702; chebi:57783), C21H26N7O17P3, charge -4, SMILES NC(=O)C1=CN([C@@H]2O[C@H](COP(=O)([O-])OP(=O)([O-])OC[C@H]3O[C@@H](N4C=NC5=C4N=CN=C5N)[C@H](OP(=O)([O-])[O-])[C@@H]3O)[C@@H](O)[C@H]2O)C=CC1
- (2E,6E,10E)-geranylgeranate (MNXM146678; chebi:83952), C20H31O2, charge -1, SMILES CC(C)=CCC/C(C)=C/CC/C(C)=C/CC/C(C)=C/C(=O)[O-]
- NADP(+) (MNXM5; chebi:58349), C21H25N7O17P3, charge -3, SMILES NC(=O)C1=CC=C[N+]([C@@H]2O[C@H](COP(=O)([O-])OP(=O)([O-])OC[C@H]3O[C@@H](N4C=NC5=C4N=CN=C5N)[C@H](OP(=O)([O-])[O-])[C@@H]3O)[C@@H](O)[C@H]2O)=C1
- H2O (WATER; mnx:WATER), H2O, charge 0, SMILES [H]O[H]

The same reaction in each source database:
- Rhea 46108: (2E,6E,10E)-geranylgeraniol + 2 NADPH + 2 O2 + H(+) = (2E,6E,10E)-geranylgeranate + 2 NADP(+) + 3 H2O
